Escherichia_coli_MG1655_HMOs (BioModels MODEL2405300001): C5-Branched dibasic acid metabolism
Organism: Escherichia coli
1 reaction and 5 genes.
The model assigns no subsystems; reactions are grouped by the KEGG pathway of their KEGG reaction, so a group may be only a fragment of its pathway.

1. Acetolactate synthase, EC 2.2.1.6
   H+ + 2 Pyruvate → (S)-2-Acetolactate + CO2  (cytosol)
   Genes: NP_418217.1 or (NP_414620.1 and YP_025294.2) or (NP_418126.1 and NP_418127.1)
   Rhea 25249, 25250; KEGG R00226; MetaNetX MNXR95271